Shorten2007_SkeletalMuscleFatigue (BioModels MODEL0912160004)

Publication: PMID 18080210

This a model from the article:
A mathematical model of fatigue in skeletal muscle force contraction.
Shorten PR, O'Callaghan P, Davidson JB, Soboleva TK. J Muscle Res Cell Motil 2007;28(6):293-313 18080210 ,
Abstract:
The ability for muscle to repeatedly generate force is limited by fatigue. The cellular mechanisms behind muscle fatigue are complex and potentially include breakdown at many points along the excitation-contraction pathway. In this paper we construct a mathematical model of the skeletal muscle excitation-contraction pathway based on the cellular biochemical events that link excitation to contraction. The model includes descriptions of membrane voltage, calcium cycling and crossbridge dynamics and was parameterised and validated using the response characteristics of mouse skeletal muscle to a range of electrical stimuli. This model was used to uncover the complexities of skeletal muscle fatigue. We also parameterised our model to describe force kinetics in fast and slow twitch fibre types, which have a number of biochemical and biophysical differences. How these differences interact to generate different force/fatigue responses in fast- and slow- twitch fibres is not well understood and we used our modelling approach to bring new insights to this relationship.
This model was taken from the CellML repository and automatically converted to SBML.
The original model was: Shorten PR, O'Callaghan P, Davidson JB, Soboleva TK. (2007) - version02


Rules and equations
- d(vS)/dt = -(I_ionic_s + I_T) / C_m
- d(vT)/dt = -(I_ionic_t - I_T / gam) / C_m
- d(K_i)/dt = (-f_T) * (I_IR_t + I_DR_t + I_K_rest + (-2) * I_NaK_t) / (1000 / 1 * FF * tsi) - (I_IR + I_DR + I_K_rest + (-2) * I_NaK) / (1000 / 1 * FF * tsi2)
- d(K_t)/dt = (I_IR_t + I_DR_t + I_K_rest + (-2) * I_NaK_t) / (1000 / 1 * FF * tsi) - (K_t - K_e) / tau_K
- d(K_e)/dt = (I_IR + I_DR + I_K_rest + (-2) * I_NaK) / (1000 / 1 * FF * tsi3) + (K_t - K_e) / tau_K2
- d(Na_i)/dt = (-f_T) * (I_Na_t + I_Na_rest + 3 * I_NaK_t) / (1000 / 1 * FF * tsi) - (I_Na + I_Na_rest + 3 * I_NaK) / (1000 / 1 * FF * tsi2)
- d(Na_t)/dt = (I_Na_t + I_Na_rest + 3 * I_NaK_t) / (1000 / 1 * FF * tsi) - (Na_t - Na_e) / tau_Na
- d(Na_e)/dt = (I_Na + I_Na_rest + 3 * I_NaK) / (1000 / 1 * FF * tsi3) + (Na_t - Na_e) / tau_Na2
- d(n)/dt = alpha_n * (1 - n) - beta_n * n
- d(h_K)/dt = (h_K_inf - h_K) / tau_h_K
- d(m)/dt = alpha_m * (1 - m) - beta_m * m
- d(h)/dt = alpha_h * (1 - h) - beta_h * h
- d(S)/dt = (S_inf - S) / tau_S
- d(n_t)/dt = alpha_n_t * (1 - n_t) - beta_n_t * n_t
- d(h_K_t)/dt = (h_K_inf_t - h_K_t) / tau_h_K_t
- d(m_t)/dt = alpha_m_t * (1 - m_t) - beta_m_t * m_t
- d(h_t)/dt = alpha_h_t * (1 - h_t) - beta_h_t * h_t
- d(S_t)/dt = (S_inf_t - S_t) / tau_S_t
- d(C_0)/dt = (-k_L) * C_0 + k_Lm * O_0 + (-4) * k_C * C_0 + k_Cm * C_1
- d(O_0)/dt = k_L * C_0 + (-k_Lm) * O_0 + (-4) * k_C * O_0 / f + f * k_Cm * O_1
- d(C_1)/dt = 4 * k_C * C_0 + (-k_Cm) * C_1 + (-k_L) * C_1 / f + f * k_Lm * O_1 + (-3) * k_C * C_1 + 2 * k_Cm * C_2
- d(O_1)/dt = k_L * C_1 / f + (-k_Lm) * f * O_1 + 4 * k_C * O_0 / f + (-f) * k_Cm * O_1 + (-3) * k_C * O_1 / f + 2 * f * k_Cm * O_2
- d(C_2)/dt = 3 * k_C * C_1 + (-2) * k_Cm * C_2 + (-k_L) * C_2 / f^2 + f^2 * k_Lm * O_2 + (-2) * k_C * C_2 + 3 * k_Cm * C_3
- d(O_2)/dt = 3 * k_C * O_1 / f + (-2) * f * k_Cm * O_2 + k_L * C_2 / f^2 + (-k_Lm) * f^2 * O_2 + (-2) * k_C * O_2 / f + 3 * f * k_Cm * O_3
- d(C_3)/dt = 2 * k_C * C_2 + (-3) * k_Cm * C_3 + (-k_L) * C_3 / f^3 + k_Lm * f^3 * O_3 + (-k_C) * C_3 + 4 * k_Cm * C_4
- d(O_3)/dt = k_L * C_3 / f^3 + (-k_Lm) * f^3 * O_3 + 2 * k_C * O_2 / f + (-3) * k_Cm * f * O_3 + (-k_C) * O_3 / f + 4 * f * k_Cm * O_4
- d(C_4)/dt = k_C * C_3 + (-4) * k_Cm * C_4 + (-k_L) * C_4 / f^4 + k_Lm * f^4 * O_4
- d(O_4)/dt = k_C * O_3 / f + (-4) * f * k_Cm * O_4 + k_L * C_4 / f^4 + (-k_Lm) * f^4 * O_4
- d(Ca_1)/dt = i2 * (O_0 + O_1 + O_2 + O_3 + O_4) * (Ca_SR1 - Ca_1) / V_1 - nu_SR * Ca_1 / (Ca_1 + K_SR) / V_1 + L_e * (Ca_SR1 - Ca_1) / V_1 + (-tau_R) * (Ca_1 - Ca_2) / V_1 + -(k_P_on * Ca_1 * (P_tot + -Ca_P1 + -Mg_P1) + (-k_P_off) * Ca_P1) + -(k_CATP_on * Ca_1 * ATP1 + (-k_CATP_off) * Ca_ATP1)
- d(Ca_SR1)/dt = (-i2 * (O_0 + O_1 + O_2 + O_3 + O_4)) * (Ca_SR1 - Ca_1) / V_SR1 + nu_SR * Ca_1 / (Ca_1 + K_SR) / V_SR1 + (-L_e) * (Ca_SR1 - Ca_1) / V_SR1 + (-tau_SR_R) * (Ca_SR1 - Ca_SR2) / V_SR1 + -(k_Cs_on * Ca_SR1 * (Cs_tot - Ca_Cs1) + (-k_Cs_off) * Ca_Cs1)
- d(Ca_2)/dt = (-nu_SR) * Ca_2 / (Ca_2 + K_SR) / V_2 + L_e * (Ca_SR2 + -Ca_2) / V_2 + tau_R * (Ca_1 - Ca_2) / V_2 + -(k_T_on * Ca_2 * T_0 + (-k_T_off) * Ca_T_2 + k_T_on * Ca_2 * Ca_T_2 + (-k_T_off) * Ca_CaT2 + k_T_on * Ca_2 * D_0 + (-k_T_off) * D_1 + k_T_on * Ca_2 * D_1 + (-k_T_off) * D_2) + -(k_P_on * Ca_2 * (P_tot + -Ca_P2 + -Mg_P2) + (-k_P_off) * Ca_P2) + -(k_CATP_on * Ca_2 * ATP2 + (-k_CATP_off) * Ca_ATP2)
- d(Ca_SR2)/dt = nu_SR * Ca_2 / (Ca_2 + K_SR) / V_SR2 + (-L_e) * (Ca_SR2 + -Ca_2) / V_SR2 + tau_SR_R * (Ca_SR1 + -Ca_SR2) / V_SR2 + -(k_Cs_on * Ca_SR2 * (Cs_tot + -Ca_Cs2) + (-k_Cs_off) * Ca_Cs2) - 1000 / 1 * (A_p * (P_SR * 0.001 / 1 * Ca_SR2 - PP) * {1 if P_SR * 0.001 / 1 * Ca_SR2 - PP > 0; otherwise 0} * 0.001 / 1 * P_SR * Ca_SR2 - B_p * P_C_SR * (PP - P_SR * 0.001 / 1 * Ca_SR2) * {1 if PP - P_SR * 0.001 / 1 * Ca_SR2 > 0; otherwise 0})
- d(Ca_T_2)/dt = k_T_on * Ca_2 * T_0 + (-k_T_off) * Ca_T_2 + (-k_T_on) * Ca_2 * Ca_T_2 + k_T_off * Ca_CaT2 + (-k_0_on) * Ca_T_2 + k_0_off * D_1
- d(Ca_P1)/dt = k_P_on * Ca_1 * (P_tot + -Ca_P1 + -Mg_P1) + (-k_P_off) * Ca_P1
- d(Ca_P2)/dt = k_P_on * Ca_2 * (P_tot + -Ca_P2 + -Mg_P2) + (-k_P_off) * Ca_P2
- d(Mg_P1)/dt = k_Mg_on * (P_tot + -Ca_P1 + -Mg_P1) * Mg1 + (-k_Mg_off) * Mg_P1
- d(Mg_P2)/dt = k_Mg_on * (P_tot + -Ca_P2 + -Mg_P2) * Mg2 + (-k_Mg_off) * Mg_P2
- d(Ca_Cs1)/dt = k_Cs_on * Ca_SR1 * (Cs_tot + -Ca_Cs1) + (-k_Cs_off) * Ca_Cs1
- d(Ca_Cs2)/dt = k_Cs_on * Ca_SR2 * (Cs_tot + -Ca_Cs2) + (-k_Cs_off) * Ca_Cs2
- d(Ca_ATP1)/dt = k_CATP_on * Ca_1 * ATP1 + (-k_CATP_off) * Ca_ATP1 + (-tau_ATP) * (Ca_ATP1 + -Ca_ATP2) / V_1
- d(Ca_ATP2)/dt = k_CATP_on * Ca_2 * ATP2 + (-k_CATP_off) * Ca_ATP2 + tau_ATP * (Ca_ATP1 + -Ca_ATP2) / V_2
- d(Mg_ATP1)/dt = k_MATP_on * Mg1 * ATP1 + (-k_MATP_off) * Mg_ATP1 + (-tau_ATP) * (Mg_ATP1 + -Mg_ATP2) / V_1
- d(Mg_ATP2)/dt = k_MATP_on * Mg2 * ATP2 + (-k_MATP_off) * Mg_ATP2 + tau_ATP * (Mg_ATP1 + -Mg_ATP2) / V_2
- d(ATP1)/dt = -(k_CATP_on * Ca_1 * ATP1 + (-k_CATP_off) * Ca_ATP1) + -(k_MATP_on * Mg1 * ATP1 + (-k_MATP_off) * Mg_ATP1) + (-tau_ATP) * (ATP1 + -ATP2) / V_1
- d(ATP2)/dt = -(k_CATP_on * Ca_2 * ATP2 + (-k_CATP_off) * Ca_ATP2) + -(k_MATP_on * Mg2 * ATP2 + (-k_MATP_off) * Mg_ATP2) + tau_ATP * (ATP1 + -ATP2) / V_2
- d(Mg1)/dt = -(k_Mg_on * (P_tot + -Ca_P1 + -Mg_P1) * Mg1 + (-k_Mg_off) * Mg_P1) + -(k_MATP_on * Mg1 * ATP1 + (-k_MATP_off) * Mg_ATP1) + (-tau_Mg) * (Mg1 + -Mg2) / V_1
- d(Mg2)/dt = -(k_Mg_on * (P_tot + -Ca_P2 + -Mg_P2) * Mg2 + (-k_Mg_off) * Mg_P2) + -(k_MATP_on * Mg2 * ATP2 + (-k_MATP_off) * Mg_ATP2) + tau_Mg * (Mg1 + -Mg2) / V_2
- d(Ca_CaT2)/dt = k_T_on * Ca_2 * Ca_T_2 + (-k_T_off) * Ca_CaT2 + (-k_Ca_on) * Ca_CaT2 + k_Ca_off * D_2
- d(D_0)/dt = (-k_T_on) * Ca_2 * D_0 + k_T_off * D_1 + k_0_on * T_0 + (-k_0_off) * D_0
- d(D_1)/dt = k_T_on * Ca_2 * D_0 + (-k_T_off) * D_1 + k_0_on * Ca_T_2 + (-k_0_off) * D_1 + (-k_T_on) * Ca_2 * D_1 + k_T_off * D_2
- d(D_2)/dt = k_T_on * Ca_2 * D_1 + (-k_T_off) * D_2 + k_Ca_on * Ca_CaT2 + (-k_Ca_off) * D_2 + (-f_o) * D_2 + f_p * A_1 + g_o * A_2
- d(A_1)/dt = f_o * D_2 + (-f_p) * A_1 + h_p * A_2 + (-h_o) * A_1
- d(A_2)/dt = (-h_p) * A_2 + h_o * A_1 + (-g_o) * A_2
- d(P)/dt = 0.001 / 1 * (h_o * A_1 - h_p * A_2) + (-1) * b_p * P + (-1) * k_p * (P - P_SR) / V_2
- d(P_SR)/dt = k_p * (P - P_SR) / V_SR2 - 1 * (A_p * (P_SR * 0.001 / 1 * Ca_SR2 - PP) * {1 if P_SR * 0.001 / 1 * Ca_SR2 - PP > 0; otherwise 0} * 0.001 / 1 * P_SR * Ca_SR2 - B_p * P_C_SR * (PP - P_SR * 0.001 / 1 * Ca_SR2) * {1 if PP - P_SR * 0.001 / 1 * Ca_SR2 > 0; otherwise 0})
- d(P_C_SR)/dt = 1 * (A_p * (P_SR * 0.001 / 1 * Ca_SR2 - PP) * {1 if P_SR * 0.001 / 1 * Ca_SR2 - PP > 0; otherwise 0} * 0.001 / 1 * P_SR * Ca_SR2 - B_p * P_C_SR * (PP - P_SR * 0.001 / 1 * Ca_SR2) * {1 if PP - P_SR * 0.001 / 1 * Ca_SR2 > 0; otherwise 0})
- I_T = 1000 / 1 * (vS - vT) / R_a
- I_ionic_s = I_Cl + I_IR + I_DR + I_Na + I_NaK + -I_HH
- E_K = RR * TT / FF * ln(K_e / K_i)
- E_K_t = RR * TT / FF * ln(K_t / K_i)
- Cl_i = 156.5 / (5 + exp((-FF) * E_K / (RR * TT)))
- Cl_o = 156.5 - 5 * Cl_i
- Cl_i_t = 156.5 / (5 + exp((-FF) * E_K_t / (RR * TT)))
- Cl_o_t = 156.5 - 5 * Cl_i_t
- J_K = vS * (K_i - K_e * exp((-1) * FF * vS / (RR * TT))) / (1 - exp((-1) * FF * vS / (RR * TT)))
- J_K_t = vT * (K_i - K_t * exp((-1) * FF * vT / (RR * TT))) / (1 - exp((-1) * FF * vT / (RR * TT)))
- I_HH = {150 if time_cell >= 0 and time_cell < 0.5; 150 if time_cell >= 50 and time_cell < 50.5; 150 if time_cell >= 100 and time_cell < 100.5; 150 if time_cell >= 150 and time_cell < 150.5; 150 if time_cell >= 200 and time_cell < 200.5; 150 if time_cell >= 250 and time_cell < 250.5; 150 if time_cell >= 300 and time_cell < 300.5; 150 if time_cell >= 350 and time_cell < 350.5; 150 if time_cell >= 400 and time_cell < 400.5; otherwise 0}
- a = 1 / (1 + exp((vS - V_a) / A_a))
- J_Cl = vS * (Cl_i - Cl_o * exp(FF * vS / (RR * TT))) / (1 - exp(FF * vS / (RR * TT)))
- g_Cl = g_Cl_bar * a^4
- I_Cl = g_Cl * J_Cl / 45
- K_R = K_e * exp((-del) * E_K * FF / (RR * TT))
- g_IR_bar = G_K * K_R^2 / (K_K + K_R^2)
- y = 1 - (1 + K_S * (1 + K_R^2 / K_K) / (S_i^2 * exp(2 * (1 - del) * vS * FF / (RR * TT))))^(-1)
- g_IR = g_IR_bar * y
- I_IR = g_IR * {1 if J_K > 0; otherwise 0} * J_K / 50
- alpha_n = alpha_n_bar * (vS - V_n) / (1 - exp(-(vS - V_n) / K_alpha_n))
- beta_n = beta_n_bar * exp(-(vS - V_n) / K_beta_n)
- h_K_inf = 1 / (1 + exp((vS - V_h_K_inf) / A_h_K_inf))
- tau_h_K = 1000 * exp(-(vS + 40) / 25.75)
- g_DR = g_K_bar * n^4 * h_K
- I_DR = g_DR * J_K / 50
- alpha_h = alpha_h_bar * exp(-(vS - V_h) / K_alpha_h)
- beta_h = beta_h_bar / (1 + exp(-(vS - V_h) / K_beta_h))
- alpha_m = alpha_m_bar * (vS - V_m) / (1 - exp(-(vS - V_m) / K_alpha_m))
- beta_m = beta_m_bar * exp(-(vS - V_m) / K_beta_m)
- S_inf = 1 / (1 + exp((vS - V_S_inf) / A_S_inf))
- tau_S = 8571 / (0.2 + 5.65 * ((vS + V_tau) / 100)^2)
- J_Na = vS * (Na_i - Na_e * exp((-1) * FF * vS / (RR * TT))) / (1 - exp((-1) * FF * vS / (RR * TT)))
- g_Na = g_Na_bar * m^3 * h * S
- I_Na = g_Na * J_Na / 75
- sig = 1 / 7 * (exp(Na_e / 67.3) - 1)
- f1 = (1 + 0.12 * exp((-0.1) * vS * FF / (RR * TT)) + 0.04 * sig * exp(-vS * FF / (RR * TT)))^(-1)
- I_NaK_bar = FF * J_NaK_bar / ((1 + K_m_K / K_e)^2 * (1 + K_m_Na / Na_i)^3)
- I_NaK = I_NaK_bar * f1
- a_t = 1 / (1 + exp((vT - V_a) / A_a))
- J_Cl_t = vT * (Cl_i_t - Cl_o_t * exp(FF * vT / (RR * TT))) / (1 - exp(FF * vT / (RR * TT)))
- g_Cl_t = g_Cl_bar * a_t^4
- I_Cl_t = eta_Cl * g_Cl_t * J_Cl_t / 45
- K_R_t = K_t * exp((-del) * E_K_t * FF / (RR * TT))
- g_IR_bar_t = G_K * K_R_t^2 / (K_K + K_R_t^2)
- y_t = 1 - (1 + K_S * (1 + K_R_t^2 / K_K) / (S_i^2 * exp(2 * (1 - del) * vT * FF / (RR * TT))))^(-1)
- g_IR_t = g_IR_bar_t * y_t
- I_IR_t = eta_IR * g_IR_t * J_K_t / 50
- alpha_n_t = alpha_n_bar * (vT - V_n) / (1 - exp(-(vT - V_n) / K_alpha_n))
- beta_n_t = beta_n_bar * exp(-(vT - V_n) / K_beta_n)
- h_K_inf_t = 1 / (1 + exp((vT - V_h_K_inf) / A_h_K_inf))
- tau_h_K_t = 1 * exp(-(vT + 40) / 25.75)
- g_DR_t = g_K_bar * n_t^4 * h_K_t
- I_DR_t = eta_DR * g_DR_t * J_K_t / 50
- alpha_h_t = alpha_h_bar * exp(-(vT - V_h) / K_alpha_h)
- beta_h_t = beta_h_bar / (1 + exp(-(vT - V_h) / K_beta_h))
- alpha_m_t = alpha_m_bar * (vT - V_m) / (1 - exp(-(vT - V_m) / K_alpha_m))
- beta_m_t = beta_m_bar * exp(-(vT - V_m) / K_beta_m)
- S_inf_t = 1 / (1 + exp((vT - V_S_inf) / A_S_inf))
- tau_S_t = 8571 / (0.2 + 5.65 * ((vT + V_tau) / 100)^2)
- J_Na_t = vT * (Na_i - Na_t * exp((-1) * FF * vT / (RR * TT))) / (1 - exp((-1) * FF * vT / (RR * TT)))
- g_Na_t = g_Na_bar * m_t^3 * h_t * S_t
- I_Na_t = eta_Na * g_Na_t * J_Na_t / 75
- sig_t = 1 / 7 * (exp(Na_t / 67.3) - 1)
- f1_t = (1 + 0.12 * exp((-0.1) * vT * FF / (RR * TT)) + 0.04 * sig_t * exp(-vT * FF / (RR * TT)))^(-1)
- I_NaK_bar_t = FF * J_NaK_bar / ((1 + K_m_K / K_t)^2 * (1 + K_m_Na / Na_i)^3)
- I_NaK_t = eta_NaK * I_NaK_bar_t * f1_t
- I_ionic_t = I_Cl_t + I_IR_t + I_DR_t + I_Na_t + I_NaK_t
- k_C = 0.5 * alpha1 * exp((vT - Vbar) / (8 * K))
- k_Cm = 0.5 * alpha1 * exp((Vbar - vT) / (8 * K))
- V_o = 0.95 * L_x * pi * R_R^2
- V_1 = 0.01 * V_o
- V_2 = 0.99 * V_o
- V_SR = 0.05 * L_x * pi * R_R^2
- V_SR1 = 0.01 * V_SR
- V_SR2 = 0.99 * V_SR
- T_0 = T_tot + -Ca_T_2 + -Ca_CaT2 + -D_0 + -D_1 + -D_2 + -A_1 + -A_2

Parameters
time_cell (time) millisecond; C_m = 1 microF per cm2; gam = 4.8; R_a = 150 ohm cm2; tsi = 1e-06 centi metre; tsi2 = 0.0025 centi metre; tsi3 = 0.0005 centi metre; FF = 96485 C per mol; tau_K = 350 millisecond; tau_Na = 350 millisecond; f_T = 0.0032; tau_K2 = 21875 millisecond
tau_Na2 = 21875 millisecond; I_K_rest = 1.02 microA per cm2; I_Na_rest = -1.29 microA per cm2; alpha_h_bar = 0.0081 per millisecond; alpha_m_bar = 0.288 per millisecond per millivolt; alpha_n_bar = 0.0131 per millisecond per millivolt; beta_h_bar = 4.38 per millisecond; beta_m_bar = 1.38 per millisecond; beta_n_bar = 0.067 per millisecond; V_m = -46 millivolt; V_n = -40 millivolt; V_h = -45 millivolt
V_a = 70 millivolt; V_S_inf = -78 millivolt; V_h_K_inf = -40 millivolt; A_a = 150 millivolt; A_S_inf = 5.8 millivolt; A_h_K_inf = 7.5 millivolt; K_alpha_h = 14.7 millivolt; K_beta_h = 9 millivolt; K_alpha_m = 10 millivolt; K_alpha_n = 7 millivolt; K_beta_m = 18 millivolt; K_beta_n = 40 millivolt
RR = 8314.41 milliJ per degreeK per mol; TT = 293 degreeK; g_Cl_bar = 19.65 milliS per cm2; g_K_bar = 64.8 milliS per cm2; g_Na_bar = 804 milliS per cm2; G_K = 11.1 milliS per cm2; del = 0.4; K_K = 950 milliM2; K_S = 1 milliM2; K_m_K = 1 milliM; K_m_Na = 13 milliM; S_i = 10 milliM
J_NaK_bar = 0.000621 micro mol per cm2 per second; V_tau = 90 millivolt; vS = -79.974 millivolt; vT = -80.2 millivolt; K_t = 5.9 milliM; K_i = 150.9 milliM; K_e = 5.9 milliM; Na_i = 12.7 milliM; Na_t = 133 milliM; Na_e = 133 milliM; eta_Cl = 0.1; eta_IR = 1
eta_DR = 0.45; eta_Na = 0.1; eta_NaK = 0.1; time_sarco_Cl_channel (time) millisecond; time_sarco_IR_channel (time) millisecond; n = 0.009466; h_K = 0.9952; time_sarco_DR_channel (time) millisecond; m = 0.0358; h = 0.4981; S = 0.581; time_sarco_Na_channel (time) millisecond
time_sarco_NaK_channel (time) millisecond; time_t_Cl_channel (time) millisecond; time_t_IR_channel (time) millisecond; n_t = 0.009466; h_K_t = 0.9952; time_t_DR_channel (time) millisecond; m_t = 0.0358; h_t = 0.4981; S_t = 0.581; time_t_Na_channel (time) millisecond; time_t_NaK_channel (time) millisecond; O_0 = 0
O_1 = 0; O_2 = 0; O_3 = 0; O_4 = 0; k_L = 0.002 per millisecond; k_Lm = 1000 per millisecond; f = 0.2; alpha1 = 0.2 per millisecond; K = 4.5 millivolt; Vbar = -20 millivolt; C_0 = 1; C_1 = 0
C_2 = 0; C_3 = 0; C_4 = 0; nu_SR = 4.875 micromolar per millisecond micrometre3; K_SR = 1 micromolar; L_e = 2e-05 micrometre3 per millisecond; tau_R = 0.75 micrometre3 per millisecond; tau_SR_R = 0.75 micrometre3 per millisecond; L_x = 1.1 micrometre; R_R = 0.5 micrometre; k_T_on = 0.04425 per micromolar per millisecond; k_T_off = 0.115 per millisecond
T_tot = 140 micromolar; k_P_on = 0.0417 per micromolar per millisecond; k_P_off = 0.0005 per millisecond; P_tot = 1500 micromolar; k_Mg_on = 3.3e-05 per micromolar per millisecond; k_Mg_off = 0.003 per millisecond; k_Cs_on = 4e-06 per micromolar per millisecond; k_Cs_off = 0.005 per millisecond; Cs_tot = 31000 micromolar; k_CATP_on = 0.15 per micromolar per millisecond; k_CATP_off = 30 per millisecond; k_MATP_on = 0.0015 per micromolar per millisecond
k_MATP_off = 0.15 per millisecond; tau_ATP = 0.375 micrometre3 per millisecond; tau_Mg = 1.5 micrometre3 per millisecond; k_0_on = 0 per millisecond; k_0_off = 0.15 per millisecond; k_Ca_on = 0.15 per millisecond; k_Ca_off = 0.05 per millisecond; f_o = 1.5 per millisecond; f_p = 15 per millisecond; h_o = 0.24 per millisecond; h_p = 0.18 per millisecond; g_o = 0.12 per millisecond
b_p = 2.867e-05 per millisecond; k_p = 3.62e-06 micrometre3 per millisecond; A_p = 1 per milliM3 per millisecond; B_p = 0.0001 per milliM2 per millisecond; PP = 6 milliM2; Ca_1 = 0.1 micromolar; Ca_SR1 = 1500 micromolar; Ca_2 = 0.1 micromolar; Ca_SR2 = 1500 micromolar; Ca_T_2 = 25 micromolar; Ca_P1 = 615 micromolar; Ca_P2 = 615 micromolar
Mg_P1 = 811 micromolar; Mg_P2 = 811 micromolar; Ca_Cs1 = 16900 micromolar; Ca_Cs2 = 16900 micromolar; Ca_ATP1 = 0.4 micromolar; Ca_ATP2 = 0.4 micromolar; Mg_ATP1 = 7200 micromolar; Mg_ATP2 = 7200 micromolar; ATP1 = 799.6 micromolar; ATP2 = 799.6 micromolar; Mg1 = 1000 micromolar; Mg2 = 1000 micromolar
Ca_CaT2 = 3 micromolar; D_0 = 0.8 micromolar; D_1 = 1.2 micromolar; D_2 = 3 micromolar; A_1 = 0.3 micromolar; A_2 = 0.23 micromolar; P = 0.23 milliM; P_SR = 0.23 milliM; P_C_SR = 0.23 milliM; i2 = 300 micrometre3 per millisecond